U3 small nucleolar RNA-associated protein MPP10
KEGG ortholog K14559
Symbol: MPP10

## Pathways
- Ribosome biogenesis in eukaryotes (map03008)

## Functional classification
- KEGG Orthology (KO) > Brite Hierarchies > Protein families: metabolism > Protein phosphatases and associated proteins
- KEGG Orthology (KO) > Brite Hierarchies > Protein families: genetic information processing > Ribosome biogenesis
- Protein phosphatases and associated proteins > Protein serine/threonine phosphatases > Phosphoprotein phosphatases (PPPs) > Protein phosphatase-1 > PP1-interacting proteins (PIPs)
- Ribosome biogenesis > Eukaryotic type > 90S particles > U3 small nucleolar RNA-associated proteins

## Genes in model organisms
- Homo sapiens (human): MPHOSPH10
- Mus musculus (house mouse): Mphosph10
- Drosophila melanogaster (fruit fly): CG13097
- Caenorhabditis elegans (nematode): Y75B8A.7
- Saccharomyces cerevisiae (budding yeast): MPP10
- Arabidopsis thaliana (thale cress): AT5G66540
- Rattus norvegicus (rat): Mphosph10
- Danio rerio (zebrafish): mphosph10
- Schizosaccharomyces pombe (fission yeast): mpp10
- Oryza sativa japonica (Japanese rice): 4349717, 4351433

## References
- Granneman S et al. The human Imp3 and Imp4 proteins form a ternary complex with hMpp10, which only interacts with the U3 snoRNA in 60-80S ribonucleoprotein complexes. Nucleic Acids Res 31:1877-87 (2003) doi:10.1093/nar/gkg300
- Gerczei T and Correll CC. Imp3p and Imp4p mediate formation of essential U3-precursor rRNA (pre-rRNA) duplexes, possibly to recruit the small subunit processome to the pre-rRNA. Proc Natl Acad Sci U S A 101:15301-6 (2004) doi:10.1073/pnas.0406819101
